Tetranitromethane
Rattus norvegicus, Comparative Toxicogenomics Database, MeSH D013774

Tetranitromethane results in increased mutagenesis of gene:
- Hras (PMID 9255578)
